# NEFL (neurofilament light chain)

Organism: Homo sapiens
Source: PhosphoSitePlus regulatory sites

Modified sites with a known effect (1):
- T21 phosphorylation: YKRRYVEtPRVHISS | domain Filament_head | function: molecular association, regulation | protein binding: NFL (disrupted) | PMID 16452125

Protein type: Cytoskeletal
UniProt: P07196
